RAR-related orphan receptor beta
KEGG ortholog K08533
Symbol: NR1F2, RORB

[Pathways]
* Circadian rhythm (map04710)

[Diseases]
* Idiopathic generalized epilepsies (H00808)

[Functional classification]
* KEGG Orthology (KO) > Brite Hierarchies > Protein families: genetic information processing > Transcription factors
* KEGG Orthology (KO) > Brite Hierarchies > Protein families: signaling and cellular processes > Nuclear receptors
* Transcription factors > Eukaryotic type > Zinc finger > Cys4 thyroid hormone receptor-like
* Nuclear receptors > 1. Thyroid hormone like > 1F. RAR-related orphan receptor

[Genes in model organisms]
* Homo sapiens (human): RORB
* Mus musculus (house mouse): Rorb
* Rattus norvegicus (rat): Rorb
* Danio rerio (zebrafish): rorca, rorcb, rorb

[References]
* Jetten AM. Retinoid-related orphan receptors (RORs): critical roles in development, immunity, circadian rhythm, and cellular metabolism. Nucl Recept Signal 7:e003 (2009) doi:10.1621/nrs.07003
* Takahashi JS et al. The genetics of mammalian circadian order and disorder: implications for physiology and disease. Nat Rev Genet 9:764-75 (2008) doi:10.1038/nrg2430
* Roforth MM et al. Examination of nuclear receptor expression in osteoblasts reveals Rorbeta as an important regulator of osteogenesis. J Bone Miner Res 27:891-901 (2012) doi:10.1002/jbmr.1502
